Emerin architectural complex

Organism: Homo sapiens

Subunits:
Actin, cytoplasmic 1 (ACTB, UniProt P60709). Actins are highly conserved proteins that are involved in various types of cell motility and are ubiquitously expressed in all eukaryotic cells.
Emerin (EMD, UniProt P50402). Stabilizes and promotes the formation of a nuclear actin cortical network. Stimulates actin polymerization in vitro by binding and stabilizing the pointed end of growing filaments. Inhibits beta-catenin activity by preventing its accumulation in the nucleus. Acts by influencing the nuclear accumulation of beta-catenin through a CRM1-dependent export pathway. Links centrosomes to the nuclear envelope via a microtubule association. EMD and BAF are cooperative cofactors of HIV-1 infection. Association of EMD with the viral DNA requires the presence of BAF and viral integrase. The association of viral DNA with chromatin requires the presence of BAF and EMD. Required for proper localization of non-farnesylated prelamin-A/C.
Prelamin-A/C (LMNA, UniProt P02545). Lamins are components of the nuclear lamina, a fibrous layer on the nucleoplasmic side of the inner nuclear membrane, which is thought to provide a framework for the nuclear envelope and may also interact with chromatin. Lamin A and C are present in equal amounts in the lamina of mammals. Plays an important role in nuclear assembly, chromatin organization, nuclear membrane and telomere dynamics. Required for normal development of peripheral nervous system and skeletal muscle and for muscle satellite cell proliferation. Required for osteoblastogenesis and bone formation. Also prevents fat infiltration of muscle and bone marrow, helping to maintain the volume and strength of skeletal muscle and bone.
Lamin-B1 (LMNB1, UniProt P20700). Lamins are components of the nuclear lamina, a fibrous layer on the nucleoplasmic side of the inner nuclear membrane, which is thought to provide a framework for the nuclear envelope and may also interact with chromatin.
N-myc-interactor (NMI, UniProt Q13287). May be involved in augmenting coactivator protein recruitment to a group of sequence-specific transcription factors. Augments cytokine-mediated STAT transcription. Enhances CBP/p300 coactivator protein recruitment to STAT1 and STAT5.
Spectrin alpha chain, non-erythrocytic 1 (SPTAN1, UniProt Q13813). Fodrin, which seems to be involved in secretion, interacts with calmodulin in a calcium-dependent manner and is thus candidate for the calcium-dependent movement of the cytoskeleton at the membrane.